Pathway figure: Novel immunotherapy approaches in MDS
Paper: Bone marrow microenvironment in myelodysplastic neoplasms: insights into pathogenesis, biomarkers, and therapeutic targets. Forouzan Bahmani, et al. Cancer Cell Int. 2025;25(NA). PMC12065391, F3
Text mining of the figure suggests these Homo sapiens genes: CSF2, CASR, CXADR, PRKAR1A, SPG7, NR1I3, TRIM13, CXADRP1, IFNG, APC, PROC, CARTPT, FCGR3A, FCGR3B

Caption: Novel immunotherapy approaches in MDS. A Genetically modified tumor cells are used in GVAX vaccine to release GM-CSF, which enhances the immune response against tumor cells. GVAX promotes DC recruitment and activation to increase the ability of the immune system to recognize and destroy tumor cells. Apoptotic bodies produced by irradiated tumor cells are taken up by DCs, contributing to DC maturation. B Dendritic cell vaccines are generated by loading patient-derived DCs with TAA/LAA to trigger a targeted immune response against tumor cells. These vaccines can be prepared by expressing TAA/LAA on MHC-I/II in DCs loaded with peptides, nucleic acids, viral vectors, or apoptotic tumor bodies. C Peptide vaccines are based on the identification of epitopes that cause antitumor immune responses specific to TAA/LAA. D CAR-T or -NK cells are genetically engineered cells designed to express CARs targeting TAA/LAA on tumor cells. CAR immune cells induce apoptosis in tumor cells by releasing cytotoxic molecules such as IFNγ, perforin, and granzymes and activating death receptor pathways (Fas-FasL and TRAIL-DR4). E ICIs inhibit ICPs such as PD-L1, TIGIT, TIM-3, and CTLA-4, which tumor cells use to exhaust T cells and avoid detection. By inhibiting these immune checkpoints, T cells can recognize and attack tumor cells. GM-CSF, granulocyte‒macrophage colony‒stimulating factor; GVAX: GM-CSF-transduced tumor cell vaccines; DC: dendritic cell; TAA: tumor-associated antigen; LAA: leukemia-associated antigen; MHC: major histocompatibility complex; CAR: chimeric antigen receptor; FasL: Fas ligand; TRAIL: Tumor necrosis factor (TNF)-related apoptosis-inducing ligand; DR: death receptor; ICIs: Immune checkpoint inhibitors; ICPs: immune checkpoint proteins; PD-1: programmed death-1; PD-L1: programmed death-ligand 1; TIM-3: T cell Ig- and mucin-domain-containing molecule-3; TIGIT: T cell immunoreceptor with immunoglobulin and ITIM domain; CTLA-4: Cytotoxic T-lymphocyte-associated protein 4
